ent-Pimara-8(14),15-diene
KEGG compound C18228

Properties:
* Formula: C20H32
* Exact mass: 272.2504
* Mol weight: 272.47

Reactions:
* ent-Copalyl diphosphate <=> ent-Pimara-8(14),15-diene + Diphosphate (R09121, EC 4.2.3.30)

Pathways:
* Diterpenoid biosynthesis (map00904)
* Biosynthesis of secondary metabolites (map01110)

Classification:
* Lipids > PR  Prenol lipids > PR01 Isoprenoids > PR0104 C20 isoprenoids (diterpenes) > PR010408 Pimarane diterpenoids

Cross-references:
* PubChem: 103061410
* LIPIDMAPS: LMPR0104080004
